Regulator: prostaglandin G2(1-)
Type: small molecule
Organism: Homo sapiens
Identifier: CHEBI:82629

Targets:
prostaglandin G2(1-) (small molecule) up-regulates the quantity of prostaglandin H2(1-) (small molecule) as its precursor. PMID 7592599